MNXR113552: UDP-N,N'-diacetylbacillosamine hydrolase (2-epimerising)

Reaction: UDP + H(+) + 2,4-diacetamido-2,4,6-trideoxy-alpha-D-mannopyranose = UDP-N,N'-diacetylbacillosamine + H2O
Mass and charge balanced.
Compounds:
- UDP (MNXM1102128; chebi:58223), C9H11N2O12P2, charge -3, SMILES O=C1C=CN([C@@H]2O[C@H](COP(=O)([O-])OP(=O)([O-])[O-])[C@@H](O)[C@H]2O)C(=O)N1
- H(+) (MNXM1; mnx:PROTON), H, charge 1, SMILES [H+]
- 2,4-diacetamido-2,4,6-trideoxy-alpha-D-mannopyranose (MNXM9761; chebi:68645), C10H18N2O5, charge 0, SMILES CC(=O)N[C@H]1[C@H](O)[C@H](NC(C)=O)[C@@H](O)O[C@@H]1C
- UDP-N,N'-diacetylbacillosamine (MNXM97026; chebi:67134), C19H28N4O16P2, charge -2, SMILES CC(=O)N[C@H]1[C@@H](OP(=O)([O-])OP(=O)([O-])OC[C@H]2O[C@@H](N3C=CC(=O)NC3=O)[C@H](O)[C@@H]2O)O[C@H](C)[C@@H](NC(C)=O)[C@@H]1O
- H2O (WATER; mnx:WATER), H2O, charge 0, SMILES [H]O[H]
EC numbers: 3.2.1.184 (UDP-N,N'-diacetylbacillosamine 2-epimerase (hydrolyzing))

The same reaction in each source database:
- KEGG R10187 (UDP-N,N'-diacetylbacillosamine hydrolase (2-epimerising)): UDP-N,N'-diacetylbacillosamine + H2O <=> UDP + 2,4-Diacetamido-2,4,6-trideoxy-D-mannopyranose
- MetaCyc RXN-13574: UDP-N,N'-diacetylbacillosamine + H2O => 2,4-diacetamido-2,4,6-trideoxy-alpha-D-mannopyranose + UDP + H+
- Rhea 34491: UDP-N,N'-diacetylbacillosamine + H2O = 2,4-diacetamido-2,4,6-trideoxy-alpha-D-mannopyranose + UDP + H(+)
- ModelSEED rxn40065 (UDP-N,N'-diacetylbacillosamine hydrolase (2-epimerising)): H2O + UDP-2,4-diacetamido-2,4,6-trideoxy-alpha-D-glucopyranose = UDP + 2,4-diacetamido-2,4,6-trideoxy-D-mannopyranose
